MMS22L (MMS22 like, DNA repair protein)
Homo sapiens, CollecTRI2

Regulator class: candidate transcription cofactor
Content: signed links from curated resources and from text mining of abstracts (ExTRI2); counts in brackets are statements of an increase or a decrease

Activated targets (2):
- BCL2L1 (BCL2 like 1): ExTRI2; PMID 22895565
- TRAF1 (TNF receptor associated factor 1): ExTRI2; PMID 22895565
